1-nitronaphthalene
Homo sapiens, Comparative Toxicogenomics Database, MeSH C016614

1-nitronaphthalene results in decreased expression of mRNA:
- CXCL8 (PMID 23724284)

1-nitronaphthalene results in increased activity of protein:
- TRPA1 (PMID 21591660)
